One subsystem of OptFlux repository model iLC915, a genome-scale metabolic model of Komagataella phaffii GS115: 10 reactions and 14 genes.

1. D-Glucitol:NAD+ 2-oxidoreductase
   D-Sorbitol_C6H14O6 + ATP_C10H16N5O13P3 => ADP_C10H15N5O10P2 + D-Sorbitol 6-phosphate_C6H15O9P  (cytoplasm)
   Genes: ((PAS_chr3_1192 or PAS_chr4_0624) or PAS_chr1-4_0447) or PAS_chr1-4_0561

2. D-sorbitol-6-phosphate:NAD+ 2-oxidoreductase
   NAD+_C21H28N7O14P2 + D-Sorbitol 6-phosphate_C6H15O9P <=> NADH_C21H29N7O14P2 + beta-D-Fructose 6-phosphate_C6H13O9P + H+_H  (cytoplasm)
   Genes: PAS_chr1-1_0490

3. D-mannose-6-phosphate aldose-ketose-isomerase
   D-Mannose 6-phosphate_C6H13O9P <=> beta-D-Fructose 6-phosphate_C6H13O9P  (cytoplasm)
   Genes: PAS_chr3_1115 or PAS_chr2-2_0049

4. ATP:D-fructose-6-phosphate 2-phosphotransferase
   beta-D-Fructose 6-phosphate_C6H13O9P + ATP_C10H16N5O13P3 => ADP_C10H15N5O10P2 + beta-D-Fructose 2,6-bisphosphate_C6H14O12P2  (cytoplasm)
   Genes: ((PAS_chr2-1_0110 or PAS_chr2-1_0870) or PAS_chr2-2_0060) or PAS_chr4_0266

5. D-Fructose-2,6-bisphosphate 2-phosphohydrolase
   H2O_H2O + beta-D-Fructose 2,6-bisphosphate_C6H14O12P2 => Orthophosphate_H3PO4 + beta-D-Fructose 6-phosphate_C6H13O9P  (cytoplasm)
   Genes: PAS_chr2-1_0870

6. GDP:D-mannose-1-phosphate guanylyltransferase
   D-Mannose 1-phosphate_C6H13O9P + GDP_C10H15N5O11P2 <=> Orthophosphate_H3PO4 + GDP-mannose_C16H25N5O16P2  (cytoplasm)
   Genes: PAS_chr2-1_0093 or PAS_chr3_0870

7. ATP:D-mannose 6-phosphotransferase
   D-Mannose_C6H12O6 + ATP_C10H16N5O13P3 => ADP_C10H15N5O10P2 + D-Mannose 6-phosphate_C6H13O9P  (cytoplasm)
   Genes: ((PAS_chr3_1192 or PAS_chr4_0624) or PAS_chr1-4_0447) or PAS_chr1-4_0561

8. D-Mannose 6-phosphate 1,6-phosphomutase
   D-Mannose 6-phosphate_C6H13O9P <=> D-Mannose 1-phosphate_C6H13O9P  (cytoplasm)
   Genes: PAS_chr2-2_0053

9. GTP:alpha-D-mannose-1-phosphate guanylyltransferase
   D-Mannose 1-phosphate_C6H13O9P + GTP_C10H16N5O14P3 => Diphosphate_P2H4O7 + GDP-mannose_C16H25N5O16P2  (cytoplasm)
   Genes: PAS_chr2-1_0093 or PAS_chr3_0870

10. ATP:D-fructose 6-phosphotransferase
   beta-D-Fructose_C6H12O6 + ATP_C10H16N5O13P3 => ADP_C10H15N5O10P2 + beta-D-Fructose 6-phosphate_C6H13O9P  (cytoplasm)
   Genes: ((PAS_chr3_1192 or PAS_chr4_0624) or PAS_chr1-4_0447) or PAS_chr1-4_0561

Genes: PAS_chr2-1_0870, PAS_chr3_1115, PAS_chr2-2_0049, PAS_chr2-2_0053, PAS_chr1-1_0490, PAS_chr2-1_0093, PAS_chr3_0870, PAS_chr2-1_0110, PAS_chr2-2_0060, PAS_chr4_0266, PAS_chr3_1192, PAS_chr4_0624, PAS_chr1-4_0447, PAS_chr1-4_0561

Subsystem: Fructose and mannose metabolism